CAF4 (SGD:S000001744)
GO-CAM causal activity model. Organism: Saccharomyces cerevisiae S288C.

Annotated activities:
- CAF4 acts in regulation of transcription by RNA polymerase II [mutant phenotype: PMID 11113136]
- CAF4 acts in peroxisome fission [genetic interaction: PMID 18445678]
- CAF4 has no recorded molecular function [no data found: GO_REF:0000015]
- CAF4 acts in mitochondrial fission [physical interaction: PMID 16009724]
Other statements:
- CAF4 (located in mitochondrion) [high throughput direct assay: PMID 26928762]
- CAF4 (part of CCR4-NOT complex) [direct assay: PMID 11113136]